Reaction: S-Adenosyl-L-methionine + Tyramine <-> S-Adenosyl-L-homocysteine + N-Methyltyramine (SABIO-RK)